Target: NEBL
Organism: Homo sapiens
Identifier: O76041
Protein name: Nebulette

Regulation collected from pathway and interaction resources:
- AR (Androgen receptor) regulates transcription of NEBL [HTRIdb; PMID 20610535]
- Binding partners, no direction known: MAD1L1 [HuRI, IntAct; PMID 25416956, 31515488, 32296183]; TRAF2 [HuRI, IntAct; PMID 25416956, 31515488, 32296183]; XIRP1 [IntAct, Lit-BM-17; PMID 23985323]; XIRP2 [HINT, IntAct, Lit-BM-17; PMID 23985323]; ZYX [HINT, HPRD, LMPID, Lit-BM-17, SPIKE; PMID 11423549, 15004028, 16713569]

Intercellular roles and location: ecm, intracellular